Organism: Mus musculus

Receptors in cell-cell communication lists:
[this ligand]: listed by CellChatDB v2, ConnectomeDB2025; PCDH signalling; cell-cell contact; PMID 35253643, 32694982, 25171406

Ligand: Pcdhga2